Glycerophospholipid Metabolism in Escherichia coli O157:H7 str. TW14359 (part 1 of 2)
Subsystem of iECSP_1301, a genome-scale metabolic model of Escherichia coli O157:H7 str. TW14359. It holds 246 reactions and 24 genes.

1. Aldose reductase (acetol) (ALR4x)
   Acetol cytosol + H+ + NADH → (R)-Propane-1,2-diol + NAD+  (cytosol)
   Genes: gldA [ECSP_5015]

2. Acyl-(acyl carrier protein):phosphate acyltransferase (C12:0) (ACPPAT120)
   Dodecanoyl-ACP (n-C12:0ACP) + H+ + Phosphate → Acyl carrier protein + Dodecanoly-phosphate (n-C12:0)  (cytosol)
   Genes: acpP [ECSP_1395] and plsX [ECSP_1391]

3. Acylphosphatase (C12:0) (APH120)
   Dodecanoly-phosphate (n-C12:0) + H2O → Dodecanoate (n-C12:0) + 2 H+ + Phosphate  (cytosol)
   Genes: yccX [ECSP_1074]

4. 2-acyl-glycerophospho-ethanolamine acyltransferase (n-C12:0) (2AGPEAT120)
   2-Acyl-sn-glycero-3-phosphoethanolamine (n-C12:0) + ATP + Dodecanoate (n-C12:0) → AMP + Phosphatidylethanolamine (didodecanoyl, n-C12:0) + Diphosphate  (cytosol)
   Genes: aas [ECSP_3789]

5. 2-acyl-glycerophospho-glycerol acyltransferase (n-C12:0) (2AGPGAT120)
   2-Acyl-sn-glycero-3-phosphoglycerol (n-C12:0) + ATP + Dodecanoate (n-C12:0) → AMP + Phosphatidylglycerol (didodecanoyl, n-C12:0) + Diphosphate  (cytosol)
   Genes: aas [ECSP_3789]

6. Lysophospholipase L2 (acyltransferase, 2-acyl-glycerophosphoethanolamine, n-C12:0) (LPLIPAL2ATE120)
   2-Acyl-sn-glycero-3-phosphoethanolamine (n-C12:0) + Phosphatidylglycerol (didodecanoyl, n-C12:0) → Acyl phosphatidylglycerol (n-C12:0) + Sn-Glycero-3-phosphoethanolamine  (cytosol)
   Genes: pldB [ECSP_4880]

7. Glycerophosphodiester phosphodiesterase (Glycerophosphoethanolamine) (GPDDA2), EC 3.1.4.46, 3.1.4.2
   Sn-Glycero-3-phosphoethanolamine + H2O → Ethanolamine + Glycerol 3-phosphate + H+  (cytosol)
   Genes: ugpQ [ECSP_4401]

8. Acyl-phosphate:glycerol-3-phosphate acyltransferase (C14:1) (APG3PAT141)
   Glycerol 3-phosphate + Tetradecanoyl-phosphate (n-C14:1) → 1-tetradec-7-enoyl-sn-glycerol 3-phosphate + H+ + Phosphate  (cytosol)
   Genes: ygiH [ECSP_4032]

9. 1-tetradec-7-enoyl-sn-glycerol 3-phosphate O-acyltransferase (n-C14:1) (AGPAT141), EC 2.3.1.51
   1-tetradec-7-enoyl-sn-glycerol 3-phosphate + Cis-tetradec-7-enoyl-[acyl-carrier protein] (n-C14:1) → Acyl carrier protein + 1,2-ditetradec-7-enoyl-sn-glycerol 3-phosphate  (cytosol)
   Genes: plsC [ECSP_3994]

10. CDP-diacylglycerol synthetase (n-C14:1) (DASYN141), EC 2.7.7.41
   CTP + H+ + 1,2-ditetradec-7-enoyl-sn-glycerol 3-phosphate → CDP-1,2-ditetradec-7-enoylglycerol + Diphosphate  (cytosol)
   Genes: cdsA [ECSP_0174]

11. CDP-Diacylglycerol pyrophostatase (n-C14:1) (CDAPPA141), EC 3.6.1.26
   CDP-1,2-ditetradec-7-enoylglycerol + H2O → CMP + 2 H+ + 1,2-ditetradec-7-enoyl-sn-glycerol 3-phosphate  (cytosol)
   Genes: cdh [ECSP_4981]

12. Phosphatidate phosphatase (n-C14:1) (PAPA141)
   H2O + 1,2-ditetradec-7-enoyl-sn-glycerol 3-phosphate → 1,2-Diacyl-sn-glycerol (ditetradec-7-enoyl, n-C14:1) + Phosphate  (cytosol)
   Genes: pgpB [ECSP_1798]

13. Diacylglycerol kinase (n-C14:1) (DAGK141)
   1,2-Diacyl-sn-glycerol (ditetradec-7-enoyl, n-C14:1) + ATP → ADP + H+ + 1,2-ditetradec-7-enoyl-sn-glycerol 3-phosphate  (cytosol)
   Genes: dgkA [ECSP_5120]

14. Phosphatidylglycerol synthase (n-C14:1) (PGSA141)
   CDP-1,2-ditetradec-7-enoylglycerol + Glycerol 3-phosphate → CMP + H+ + Phosphatidylglycerophosphate (ditetradec-7-enoyl, n-C14:1)  (cytosol)
   Genes: pgsA [ECSP_2516]

15. Phosphatidylglycerol phosphate phosphatase (n-C14:1) (PGPP141)
   H2O + Phosphatidylglycerophosphate (ditetradec-7-enoyl, n-C14:1) → Phosphatidylglycerol (ditetradec-7-enoyl, n-C14:1) + Phosphate  (cytosol)
   Genes: pgpB [ECSP_1798] or pgpA [ECSP_0485]

16. Lysophospholipase L2 (acyltransferase, 2-acyl-glycerophosphoethanolamine, n-C14:1) (LPLIPAL2ATE141)
   2-Acyl-sn-glycero-3-phosphoethanolamine (n-C14:1) + Phosphatidylglycerol (ditetradec-7-enoyl, n-C14:1) → Acyl phosphatidylglycerol (n-C14:1) + Sn-Glycero-3-phosphoethanolamine  (cytosol)
   Genes: pldB [ECSP_4880]

17. Lysophospholipase L2 (acyltransferase, 2-acyl-glycerophosphoglycerol, n-C14:1) (LPLIPAL2ATG141)
   2-Acyl-sn-glycero-3-phosphoglycerol (n-C14:1) + Phosphatidylglycerol (ditetradec-7-enoyl, n-C14:1) → Acyl phosphatidylglycerol (n-C14:1) + Glycerophosphoglycerol  (cytosol)
   Genes: pldB [ECSP_4880]

18. Glycerophosphodiester phosphodiesterase (Glycerophosphoglycerol) (GPDDA4), EC 3.1.4.46
   Glycerophosphoglycerol + H2O → Glycerol 3-phosphate + Glycerol + H+  (cytosol)
   Genes: ugpQ [ECSP_4401]

19. Acyl-phosphate:glycerol-3-phosphate acyltransferase (C16:0) (APG3PAT160)
   Glycerol 3-phosphate + Hexadecanoyl-phosphate (n-C16:0) → 1-hexadecanoyl-sn-glycerol 3-phosphate + H+ + Phosphate  (cytosol)
   Genes: ygiH [ECSP_4032]

20. 1-hexadecanoyl-sn-glycerol 3-phosphate O-acyltransferase (n-C16:0) (AGPAT160), EC 2.3.1.51
   1-hexadecanoyl-sn-glycerol 3-phosphate + Palmitoyl-ACP (n-C16:0ACP) → Acyl carrier protein + 1,2-dihexadecanoyl-sn-glycerol 3-phosphate  (cytosol)
   Genes: plsC [ECSP_3994]

21. CDP-diacylglycerol synthetase (n-C16:0) (DASYN160), EC 2.7.7.41
   CTP + H+ + 1,2-dihexadecanoyl-sn-glycerol 3-phosphate → CDP-1,2-dihexadecanoylglycerol + Diphosphate  (cytosol)
   Genes: cdsA [ECSP_0174]

22. CDP-Diacylglycerol pyrophostatase (n-C16:0) (CDAPPA160), EC 3.6.1.26
   CDP-1,2-dihexadecanoylglycerol + H2O → CMP + 2 H+ + 1,2-dihexadecanoyl-sn-glycerol 3-phosphate  (cytosol)
   Genes: cdh [ECSP_4981]

23. Phosphatidate phosphatase (n-C16:0) (PAPA160), EC 3.1.3.4
   H2O + 1,2-dihexadecanoyl-sn-glycerol 3-phosphate → 1,2-Diacyl-sn-glycerol (dihexadecanoyl, n-C16:0) + Phosphate  (cytosol)
   Genes: pgpB [ECSP_1798]

24. Diacylglycerol kinase (n-C16:0) (DAGK160), EC 2.7.1.107
   1,2-Diacyl-sn-glycerol (dihexadecanoyl, n-C16:0) + ATP → ADP + H+ + 1,2-dihexadecanoyl-sn-glycerol 3-phosphate  (cytosol)
   Genes: dgkA [ECSP_5120]

25. Phosphatidylglycerol synthase (n-C16:0) (PGSA160), EC 2.7.8.5
   CDP-1,2-dihexadecanoylglycerol + Glycerol 3-phosphate → CMP + H+ + Phosphatidylglycerophosphate (dihexadecanoyl, n-C16:0)  (cytosol)
   Genes: pgsA [ECSP_2516]

26. Phosphatidylglycerol phosphate phosphatase (n-C16:0) (PGPP160), EC 3.1.3.27
   H2O + Phosphatidylglycerophosphate (dihexadecanoyl, n-C16:0) → Phosphatidylglycerol (dihexadecanoyl, n-C16:0) + Phosphate  (cytosol)
   Genes: pgpA [ECSP_0485] or pgpB [ECSP_1798]

27. Lysophospholipase L2 (acyltransferase, 2-acyl-glycerophosphoethanolamine, n-C16:0) (LPLIPAL2ATE160)
   2-Acyl-sn-glycero-3-phosphoethanolamine (n-C16:0) + Phosphatidylglycerol (dihexadecanoyl, n-C16:0) → Acyl phosphatidylglycerol (n-C16:0) + Sn-Glycero-3-phosphoethanolamine  (cytosol)
   Genes: pldB [ECSP_4880]

28. Lysophospholipase L2 (acyltransferase, 2-acyl-glycerophosphoglycerol, n-C16:0) (LPLIPAL2ATG160)
   2-Acyl-sn-glycero-3-phosphoglycerol (n-C16:0) + Phosphatidylglycerol (dihexadecanoyl, n-C16:0) → Acyl phosphatidylglycerol (n-C16:0) + Glycerophosphoglycerol  (cytosol)
   Genes: pldB [ECSP_4880]

29. Phosphatidylserine syntase (n-C16:0) (PSSA160), EC 2.7.8.8
   CDP-1,2-dihexadecanoylglycerol + L-Serine → CMP + H+ + Phosphatidylserine (dihexadecanoyl, n-C16:0)  (cytosol)
   Genes: pssA [ECSP_3532]

30. Phosphatidylserine decarboxylase (n-C16:0) (PSD160), EC 4.1.1.65
   H+ + Phosphatidylserine (dihexadecanoyl, n-C16:0) → CO2 + Phosphatidylethanolamine (dihexadecanoyl, n-C16:0)  (cytosol)
   Genes: psd [ECSP_5260]

31. Acyl-phosphate:glycerol-3-phosphate acyltransferase (C16:1) (APG3PAT161)
   Glycerol 3-phosphate + Hexadecanoyl-phosphate (n-C16:1) → 1-hexadec-9-enoyl-sn-glycerol 3-phosphate + H+ + Phosphate  (cytosol)
   Genes: ygiH [ECSP_4032]

32. 1-hexadec-7-enoyl-sn-glycerol 3-phosphate O-acyltransferase (n-C16:1) (AGPAT161), EC 2.3.1.51
   1-hexadec-9-enoyl-sn-glycerol 3-phosphate + Cis-hexadec-9-enoyl-[acyl-carrier protein] (n-C16:1) → Acyl carrier protein + 1,2-dihexadec-9-enoyl-sn-glycerol 3-phosphate  (cytosol)
   Genes: plsC [ECSP_3994]

33. CDP-diacylglycerol synthetase (n-C16:1) (DASYN161), EC 2.7.7.41
   CTP + H+ + 1,2-dihexadec-9-enoyl-sn-glycerol 3-phosphate → CDP-1,2-dihexadec-9-enoylglycerol + Diphosphate  (cytosol)
   Genes: cdsA [ECSP_0174]

34. CDP-Diacylglycerol pyrophostatase (n-C16:1) (CDAPPA161), EC 3.6.1.26
   CDP-1,2-dihexadec-9-enoylglycerol + H2O → CMP + 2 H+ + 1,2-dihexadec-9-enoyl-sn-glycerol 3-phosphate  (cytosol)
   Genes: cdh [ECSP_4981]

35. Phosphatidate phosphatase (n-C16:1) (PAPA161)
   H2O + 1,2-dihexadec-9-enoyl-sn-glycerol 3-phosphate → 1,2-Diacyl-sn-glycerol (dihexadec-9-enoyl, n-C16:1) + Phosphate  (cytosol)
   Genes: pgpB [ECSP_1798]

36. Diacylglycerol kinase (n-C16:1) (DAGK161)
   1,2-Diacyl-sn-glycerol (dihexadec-9-enoyl, n-C16:1) + ATP → ADP + H+ + 1,2-dihexadec-9-enoyl-sn-glycerol 3-phosphate  (cytosol)
   Genes: dgkA [ECSP_5120]

37. Phosphatidylglycerol synthase (n-C16:1) (PGSA161), EC 2.7.8.5
   CDP-1,2-dihexadec-9-enoylglycerol + Glycerol 3-phosphate → CMP + H+ + Phosphatidylglycerophosphate (dihexadec-9-enoyl, n-C16:1)  (cytosol)
   Genes: pgsA [ECSP_2516]

38. Phosphatidylglycerol phosphate phosphatase (n-C16:1) (PGPP161), EC 3.1.3.27
   H2O + Phosphatidylglycerophosphate (dihexadec-9-enoyl, n-C16:1) → Phosphatidylglycerol (dihexadec-9-enoyl, n-C16:1) + Phosphate  (cytosol)
   Genes: pgpB [ECSP_1798] or pgpA [ECSP_0485]

39. Cyclopropane fatty acid synthase (Phosphatidylglycerol, n-C16:0) (CFAS160G), EC 2.1.1.79
   2 S-Adenosyl-L-methionine + Phosphatidylglycerol (dihexadec-9-enoyl, n-C16:1) → 2 S-Adenosyl-L-homocysteine + Cyclopropane phosphatidylglycerol (dihexadec-9,10-cyclo-anoyl, n-C16:0 cyclo) + 2 H+  (cytosol)
   Genes: cfa [ECSP_2228]

40. Lysophospholipase L2 (acyltransferase, 2-acyl-glycerophosphoethanolamine, n-C16:1) (LPLIPAL2ATE161)
   2-Acyl-sn-glycero-3-phosphoethanolamine (n-C16:1) + Phosphatidylglycerol (dihexadec-9-enoyl, n-C16:1) → Acyl phosphatidylglycerol (n-C16:1) + Sn-Glycero-3-phosphoethanolamine  (cytosol)
   Genes: pldB [ECSP_4880]

41. Lysophospholipase L2 (acyltransferase, 2-acyl-glycerophosphoglycerol, n-C16:1) (LPLIPAL2ATG161)
   2-Acyl-sn-glycero-3-phosphoglycerol (n-C16:1) + Phosphatidylglycerol (dihexadec-9-enoyl, n-C16:1) → Acyl phosphatidylglycerol (n-C16:1) + Glycerophosphoglycerol  (cytosol)
   Genes: pldB [ECSP_4880]

42. Phosphatidylserine syntase (n-C16:1) (PSSA161), EC 2.7.8.8
   CDP-1,2-dihexadec-9-enoylglycerol + L-Serine → CMP + H+ + Phosphatidylserine (dihexadec-9-enoyl, n-C16:1)  (cytosol)
   Genes: pssA [ECSP_3532]

43. Phosphatidylserine decarboxylase (n-C16:1) (PSD161), EC 4.1.1.65
   H+ + Phosphatidylserine (dihexadec-9-enoyl, n-C16:1) → CO2 + Phosphatidylethanolamine (dihexadec-9enoyl, n-C16:1)  (cytosol)
   Genes: psd [ECSP_5260]

44. Cyclopropane fatty acid synthase (Phosphatidylethanolamine, n-C16:0) (CFAS160E), EC 2.1.1.79
   2 S-Adenosyl-L-methionine + Phosphatidylethanolamine (dihexadec-9enoyl, n-C16:1) → 2 S-Adenosyl-L-homocysteine + Cyclopropane phosphatidylethanolamine (dihexadec-9,10-cyclo-anoyl, n-C16:0 cyclo) + 2 H+  (cytosol)
   Genes: cfa [ECSP_2228]

45. Acyl-phosphate:glycerol-3-phosphate acyltransferase (C18:0) (APG3PAT180)
   Glycerol 3-phosphate + Octadecanoyl-phosphate (n-C18:0) → 1-octadecanoyl-sn-glycerol 3-phosphate + H+ + Phosphate  (cytosol)
   Genes: ygiH [ECSP_4032]

46. 1-octadecanoyl-sn-glycerol 3-phosphate O-acyltransferase (n-C18:0) (AGPAT180), EC 2.3.1.51
   1-octadecanoyl-sn-glycerol 3-phosphate + Octadecanoyl-ACP (n-C18:0ACP) → Acyl carrier protein + 1,2-dioctadecanoyl-sn-glycerol 3-phosphate  (cytosol)
   Genes: plsC [ECSP_3994]

47. CDP-diacylglycerol synthetase (n-C18:0) (DASYN180), EC 2.7.7.41
   CTP + H+ + 1,2-dioctadecanoyl-sn-glycerol 3-phosphate → CDP-1,2-dioctadecanoylglycerol + Diphosphate  (cytosol)
   Genes: cdsA [ECSP_0174]

48. CDP-Diacylglycerol pyrophostatase (n-C18:0) (CDAPPA180), EC 3.6.1.26
   CDP-1,2-dioctadecanoylglycerol + H2O → CMP + 2 H+ + 1,2-dioctadecanoyl-sn-glycerol 3-phosphate  (cytosol)
   Genes: cdh [ECSP_4981]

49. Phosphatidate phosphatase (n-C18:0) (PAPA180)
   H2O + 1,2-dioctadecanoyl-sn-glycerol 3-phosphate → 1,2-Diacyl-sn-glycerol (dioctadecanoyl, n-C18:0) + Phosphate  (cytosol)
   Genes: pgpB [ECSP_1798]

50. Diacylglycerol kinase (n-C18:0) (DAGK180)
   1,2-Diacyl-sn-glycerol (dioctadecanoyl, n-C18:0) + ATP → ADP + H+ + 1,2-dioctadecanoyl-sn-glycerol 3-phosphate  (cytosol)
   Genes: dgkA [ECSP_5120]

51. Phosphatidylglycerol synthase (n-C18:0) (PGSA180), EC 2.7.8.5
   CDP-1,2-dioctadecanoylglycerol + Glycerol 3-phosphate → CMP + H+ + Phosphatidylglycerophosphate (dioctadecanoyl, n-C18:0)  (cytosol)
   Genes: pgsA [ECSP_2516]

52. Phosphatidylglycerol phosphate phosphatase (n-C18:0) (PGPP180), EC 3.1.3.27
   H2O + Phosphatidylglycerophosphate (dioctadecanoyl, n-C18:0) → Phosphatidylglycerol (dioctadecanoyl, n-C18:0) + Phosphate  (cytosol)
   Genes: pgpA [ECSP_0485] or pgpB [ECSP_1798]

53. Lysophospholipase L2 (acyltransferase, 2-acyl-glycerophosphoethanolamine, n-C18:0) (LPLIPAL2ATE180)
   2-Acyl-sn-glycero-3-phosphoethanolamine (n-C18:0) + Phosphatidylglycerol (dioctadecanoyl, n-C18:0) → Acyl phosphatidylglycerol (n-C18:0) + Sn-Glycero-3-phosphoethanolamine  (cytosol)
   Genes: pldB [ECSP_4880]

54. Lysophospholipase L2 (acyltransferase, 2-acyl-glycerophosphoglycerol, n-C18:0) (LPLIPAL2ATG180)
   2-Acyl-sn-glycero-3-phosphoglycerol (n-C18:0) + Phosphatidylglycerol (dioctadecanoyl, n-C18:0) → Acyl phosphatidylglycerol (n-C18:0) + Glycerophosphoglycerol  (cytosol)
   Genes: pldB [ECSP_4880]

55. Phosphatidylserine syntase (n-C18:0) (PSSA180), EC 2.7.8.8
   CDP-1,2-dioctadecanoylglycerol + L-Serine → CMP + H+ + Phosphatidylserine (dioctadecanoyl, n-C18:0)  (cytosol)
   Genes: pssA [ECSP_3532]

56. Phosphatidylserine decarboxylase (n-C18:0) (PSD180), EC 4.1.1.65
   H+ + Phosphatidylserine (dioctadecanoyl, n-C18:0) → CO2 + Phosphatidylethanolamine (dioctadecanoyl, n-C18:0)  (cytosol)
   Genes: psd [ECSP_5260]

57. Acyl-phosphate:glycerol-3-phosphate acyltransferase (C18:1) (APG3PAT181)
   Glycerol 3-phosphate + Octadecanoyl-phosphate (n-C18:1) → 1-octadec-11-enoyl-sn-glycerol 3-phosphate + H+ + Phosphate  (cytosol)
   Genes: ygiH [ECSP_4032]

58. 1-octadec-7-enoyl-sn-glycerol 3-phosphate O-acyltransferase (n-C18:1) (AGPAT181), EC 2.3.1.51
   1-octadec-11-enoyl-sn-glycerol 3-phosphate + Cis-octadec-11-enoyl-[acyl-carrier protein] (n-C18:1) → Acyl carrier protein + 1,2-dioctadec-11-enoyl-sn-glycerol 3-phosphate  (cytosol)
   Genes: plsC [ECSP_3994]

59. CDP-diacylglycerol synthetase (n-C18:1) (DASYN181), EC 2.7.7.41
   CTP + H+ + 1,2-dioctadec-11-enoyl-sn-glycerol 3-phosphate → CDP-1,2-dioctadec-11-enoylglycerol + Diphosphate  (cytosol)
   Genes: cdsA [ECSP_0174]

60. CDP-Diacylglycerol pyrophostatase (n-C18:1) (CDAPPA181), EC 3.6.1.26
   CDP-1,2-dioctadec-11-enoylglycerol + H2O → CMP + 2 H+ + 1,2-dioctadec-11-enoyl-sn-glycerol 3-phosphate  (cytosol)
   Genes: cdh [ECSP_4981]

61. Phosphatidate phosphatase (n-C18:1) (PAPA181)
   H2O + 1,2-dioctadec-11-enoyl-sn-glycerol 3-phosphate → 1,2-Diacyl-sn-glycerol (dioctadec-11-enoyl, n-C18:1) + Phosphate  (cytosol)
   Genes: pgpB [ECSP_1798]

62. Diacylglycerol kinase (n-C18:1) (DAGK181)
   1,2-Diacyl-sn-glycerol (dioctadec-11-enoyl, n-C18:1) + ATP → ADP + H+ + 1,2-dioctadec-11-enoyl-sn-glycerol 3-phosphate  (cytosol)
   Genes: dgkA [ECSP_5120]

63. Phosphatidylglycerol synthase (n-C18:1) (PGSA181), EC 2.7.8.5
   CDP-1,2-dioctadec-11-enoylglycerol + Glycerol 3-phosphate → CMP + H+ + Phosphatidylglycerophosphate (dioctadec-11-enoyl, n-C18:1)  (cytosol)
   Genes: pgsA [ECSP_2516]

64. Phosphatidylglycerol phosphate phosphatase (n-C18:1) (PGPP181), EC 3.1.3.27
   H2O + Phosphatidylglycerophosphate (dioctadec-11-enoyl, n-C18:1) → Phosphatidylglycerol (dioctadec-11-enoyl, n-C18:1) + Phosphate  (cytosol)
   Genes: pgpB [ECSP_1798] or pgpA [ECSP_0485]

65. Cyclopropane fatty acid synthase (Phosphatidylglycerol, n-C18:0) (CFAS180G), EC 2.1.1.79
   2 S-Adenosyl-L-methionine + Phosphatidylglycerol (dioctadec-11-enoyl, n-C18:1) → 2 S-Adenosyl-L-homocysteine + Cyclopropane phosphatidylglycerol (dioctadec-11,12-cyclo-anoyl, n-C18:0 cyclo) + 2 H+  (cytosol)
   Genes: cfa [ECSP_2228]

66. Lysophospholipase L2 (acyltransferase, 2-acyl-glycerophosphoethanolamine, n-C18:1) (LPLIPAL2ATE181)
   2-Acyl-sn-glycero-3-phosphoethanolamine (n-C18:1) + Phosphatidylglycerol (dioctadec-11-enoyl, n-C18:1) → Acyl phosphatidylglycerol (n-C18:1) + Sn-Glycero-3-phosphoethanolamine  (cytosol)
   Genes: pldB [ECSP_4880]

67. Lysophospholipase L2 (acyltransferase, 2-acyl-glycerophosphoglycerol, n-C18:1) (LPLIPAL2ATG181)
   2-Acyl-sn-glycero-3-phosphoglycerol (n-C18:1) + Phosphatidylglycerol (dioctadec-11-enoyl, n-C18:1) → Acyl phosphatidylglycerol (n-C18:1) + Glycerophosphoglycerol  (cytosol)
   Genes: pldB [ECSP_4880]

68. Phosphatidylserine syntase (n-C18:1) (PSSA181), EC 2.7.8.8
   CDP-1,2-dioctadec-11-enoylglycerol + L-Serine → CMP + H+ + Phosphatidylserine (dioctadec-11-enoyl, n-C18:1)  (cytosol)
   Genes: pssA [ECSP_3532]

69. Phosphatidylserine decarboxylase (n-C18:1) (PSD181), EC 4.1.1.65
   H+ + Phosphatidylserine (dioctadec-11-enoyl, n-C18:1) → CO2 + Phosphatidylethanolamine (dioctadec-11-enoyl, n-C18:1)  (cytosol)
   Genes: psd [ECSP_5260]

70. Cyclopropane fatty acid synthase (Phosphatidylethanolamine, n-C18:0) (CFAS180E), EC 2.1.1.79
   2 S-Adenosyl-L-methionine + Phosphatidylethanolamine (dioctadec-11-enoyl, n-C18:1) → 2 S-Adenosyl-L-homocysteine + Cyclopropane phosphatidylethanolamine (dioctadec-11,12-cyclo-anoyl, n-C18:0 cyclo) + 2 H+  (cytosol)
   Genes: cfa [ECSP_2228]

71. Acyl-phosphate:glycerol-3-phosphate acyltransferase (C12:0) (APG3PAT120)
   Dodecanoly-phosphate (n-C12:0) + Glycerol 3-phosphate → 1-dodecanoyl-sn-glycerol 3-phosphate + H+ + Phosphate  (cytosol)
   Genes: ygiH [ECSP_4032]

72. 1-tetradecanoyl-sn-glycerol 3-phosphate O-acyltransferase (n-C12:0) (AGPAT120), EC 2.3.1.51
   1-dodecanoyl-sn-glycerol 3-phosphate + Dodecanoyl-ACP (n-C12:0ACP) → Acyl carrier protein + 1,2-didodecanoyl-sn-glycerol 3-phosphate  (cytosol)
   Genes: plsC [ECSP_3994]

73. CDP-diacylglycerol synthetase (n-C12:0) (DASYN120), EC 2.7.7.41
   CTP + H+ + 1,2-didodecanoyl-sn-glycerol 3-phosphate → CDP-1,2-didodecanoylglycerol + Diphosphate  (cytosol)
   Genes: cdsA [ECSP_0174]

74. CDP-Diacylglycerol pyrophostatase (n-C12:0) (CDAPPA120), EC 3.6.1.26
   CDP-1,2-didodecanoylglycerol + H2O → CMP + 2 H+ + 1,2-didodecanoyl-sn-glycerol 3-phosphate  (cytosol)
   Genes: cdh [ECSP_4981]

75. Phosphatidate phosphatase (n-C12:0) (PAPA120)
   H2O + 1,2-didodecanoyl-sn-glycerol 3-phosphate → 1,2-Diacyl-sn-glycerol (didodecanoyl, n-C12:0) + Phosphate  (cytosol)
   Genes: pgpB [ECSP_1798]

76. Diacylglycerol kinase (n-C12:0) (DAGK120)
   1,2-Diacyl-sn-glycerol (didodecanoyl, n-C12:0) + ATP → ADP + H+ + 1,2-didodecanoyl-sn-glycerol 3-phosphate  (cytosol)
   Genes: dgkA [ECSP_5120]

77. Phosphatidylglycerol synthase (n-C12:0) (PGSA120), EC 2.7.8.5
   CDP-1,2-didodecanoylglycerol + Glycerol 3-phosphate → CMP + H+ + Phosphatidylglycerophosphate (didodecanoyl, n-C12:0)  (cytosol)
   Genes: pgsA [ECSP_2516]

78. Phosphatidylglycerol phosphate phosphatase (n-C14:0) (PGPP120), EC 3.1.3.27
   H2O + Phosphatidylglycerophosphate (didodecanoyl, n-C12:0) → Phosphatidylglycerol (didodecanoyl, n-C12:0) + Phosphate  (cytosol)
   Genes: pgpB [ECSP_1798] or pgpA [ECSP_0485]

79. Lysophospholipase L2 (acyltransferase, 2-acyl-glycerophosphoglycerol, n-C12:0) (LPLIPAL2ATG120)
   2-Acyl-sn-glycero-3-phosphoglycerol (n-C12:0) + Phosphatidylglycerol (didodecanoyl, n-C12:0) → Acyl phosphatidylglycerol (n-C12:0) + Glycerophosphoglycerol  (cytosol)
   Genes: pldB [ECSP_4880]

80. Phosphatidylserine syntase (n-C12:0) (PSSA120), EC 2.7.8.8
   CDP-1,2-didodecanoylglycerol + L-Serine → CMP + H+ + Phosphatidylserine (didodecanoyl, n-C12:0)  (cytosol)
   Genes: pssA [ECSP_3532]

81. Phosphatidylserine decarboxylase (n-C12:0) (PSD120), EC 4.1.1.65
   H+ + Phosphatidylserine (didodecanoyl, n-C12:0) → CO2 + Phosphatidylethanolamine (didodecanoyl, n-C12:0)  (cytosol)
   Genes: psd [ECSP_5260]

82. Acyl-phosphate:glycerol-3-phosphate acyltransferase (C14:0) (APG3PAT140)
   Glycerol 3-phosphate + Tetradecanoyl-phosphate (n-C14:0) → 1-tetradecanoyl-sn-glycerol 3-phosphate + H+ + Phosphate  (cytosol)
   Genes: ygiH [ECSP_4032]

83. 1-tetradecanoyl-sn-glycerol 3-phosphate O-acyltransferase (n-C14:0) (AGPAT140), EC 2.3.1.51
   1-tetradecanoyl-sn-glycerol 3-phosphate + Myristoyl-ACP (n-C14:0ACP) → Acyl carrier protein + 1,2-ditetradecanoyl-sn-glycerol 3-phosphate  (cytosol)
   Genes: plsC [ECSP_3994]

84. CDP-diacylglycerol synthetase (n-C14:0) (DASYN140), EC 2.7.7.41
   CTP + H+ + 1,2-ditetradecanoyl-sn-glycerol 3-phosphate → CDP-1,2-ditetradecanoylglycerol + Diphosphate  (cytosol)
   Genes: cdsA [ECSP_0174]

85. CDP-Diacylglycerol pyrophostatase (n-C14:0) (CDAPPA140), EC 3.6.1.26
   CDP-1,2-ditetradecanoylglycerol + H2O → CMP + 2 H+ + 1,2-ditetradecanoyl-sn-glycerol 3-phosphate  (cytosol)
   Genes: cdh [ECSP_4981]

86. Phosphatidate phosphatase (n-C14:0) (PAPA140)
   H2O + 1,2-ditetradecanoyl-sn-glycerol 3-phosphate → 1,2-Diacyl-sn-glycerol (ditetradecanoyl, n-C14:0) + Phosphate  (cytosol)
   Genes: pgpB [ECSP_1798]

87. Diacylglycerol kinase (n-C14:0) (DAGK140)
   1,2-Diacyl-sn-glycerol (ditetradecanoyl, n-C14:0) + ATP → ADP + H+ + 1,2-ditetradecanoyl-sn-glycerol 3-phosphate  (cytosol)
   Genes: dgkA [ECSP_5120]

88. Phosphatidylglycerol synthase (n-C14:0) (PGSA140)
   CDP-1,2-ditetradecanoylglycerol + Glycerol 3-phosphate → CMP + H+ + Phosphatidylglycerophosphate (ditetradecanoyl, n-C14:0)  (cytosol)
   Genes: pgsA [ECSP_2516]

89. Phosphatidylglycerol phosphate phosphatase (n-C14:0) (PGPP140)
   H2O + Phosphatidylglycerophosphate (ditetradecanoyl, n-C14:0) → Phosphatidylglycerol (ditetradecanoyl, n-C14:0) + Phosphate  (cytosol)
   Genes: pgpB [ECSP_1798] or pgpA [ECSP_0485]

90. Lysophospholipase L2 (acyltransferase, 2-acyl-glycerophosphoethanolamine, n-C14:0) (LPLIPAL2ATE140)
   2-Acyl-sn-glycero-3-phosphoethanolamine (n-C14:0) + Phosphatidylglycerol (ditetradecanoyl, n-C14:0) → Acyl phosphatidylglycerol (n-C14:0) + Sn-Glycero-3-phosphoethanolamine  (cytosol)
   Genes: pldB [ECSP_4880]

91. Lysophospholipase L2 (acyltransferase, 2-acyl-glycerophosphoglycerol, n-C14:0) (LPLIPAL2ATG140)
   2-Acyl-sn-glycero-3-phosphoglycerol (n-C14:0) + Phosphatidylglycerol (ditetradecanoyl, n-C14:0) → Acyl phosphatidylglycerol (n-C14:0) + Glycerophosphoglycerol  (cytosol)
   Genes: pldB [ECSP_4880]

92. Phosphatidylserine syntase (n-C14:0) (PSSA140)
   CDP-1,2-ditetradecanoylglycerol + L-Serine → CMP + H+ + Phosphatidylserine (ditetradecanoyl, n-C14:0)  (cytosol)
   Genes: pssA [ECSP_3532]

93. Phosphatidylserine decarboxylase (n-C14:0) (PSD140)
   H+ + Phosphatidylserine (ditetradecanoyl, n-C14:0) → CO2 + Phosphatidylethanolamine (ditetradecanoyl, n-C14:0)  (cytosol)
   Genes: psd [ECSP_5260]

94. Glycerol-3-phosphate acyltransferase (C14:1) (G3PAT141), EC 2.3.1.15
   Glycerol 3-phosphate + Cis-tetradec-7-enoyl-[acyl-carrier protein] (n-C14:1) → 1-tetradec-7-enoyl-sn-glycerol 3-phosphate + Acyl carrier protein  (cytosol)
   Genes: acpP [ECSP_1395] and plsB [ECSP_5119]

95. Glycerol-3-phosphate acyltransferase (C16:0) (G3PAT160), EC 2.3.1.15
   Glycerol 3-phosphate + Palmitoyl-ACP (n-C16:0ACP) → 1-hexadecanoyl-sn-glycerol 3-phosphate + Acyl carrier protein  (cytosol)
   Genes: acpP [ECSP_1395] and plsB [ECSP_5119]

96. Glycerol-3-phosphate acyltransferase (C16:1) (G3PAT161), EC 2.3.1.15
   Glycerol 3-phosphate + Cis-hexadec-9-enoyl-[acyl-carrier protein] (n-C16:1) → 1-hexadec-9-enoyl-sn-glycerol 3-phosphate + Acyl carrier protein  (cytosol)
   Genes: acpP [ECSP_1395] and plsB [ECSP_5119]

97. Glycerol-3-phosphate acyltransferase (C18:0) (G3PAT180), EC 2.3.1.15
   Glycerol 3-phosphate + Octadecanoyl-ACP (n-C18:0ACP) → 1-octadecanoyl-sn-glycerol 3-phosphate + Acyl carrier protein  (cytosol)
   Genes: acpP [ECSP_1395] and plsB [ECSP_5119]

98. Glycerol-3-phosphate acyltransferase (C18:1) (G3PAT181), EC 2.3.1.15
   Glycerol 3-phosphate + Cis-octadec-11-enoyl-[acyl-carrier protein] (n-C18:1) → 1-octadec-11-enoyl-sn-glycerol 3-phosphate + Acyl carrier protein  (cytosol)
   Genes: acpP [ECSP_1395] and plsB [ECSP_5119]

99. Glycerol-3-phosphate acyltransferase (C12:0) (G3PAT120), EC 2.3.1.15
   Dodecanoyl-ACP (n-C12:0ACP) + Glycerol 3-phosphate → 1-dodecanoyl-sn-glycerol 3-phosphate + Acyl carrier protein  (cytosol)
   Genes: acpP [ECSP_1395] and plsB [ECSP_5119]

100. Glycerol-3-phosphate acyltransferase (C14:0) (G3PAT140), EC 2.3.1.15
   Glycerol 3-phosphate + Myristoyl-ACP (n-C14:0ACP) → 1-tetradecanoyl-sn-glycerol 3-phosphate + Acyl carrier protein  (cytosol)
   Genes: acpP [ECSP_1395] and plsB [ECSP_5119]

101. Phosphatidylserine syntase (n-C14:1) (PSSA141)
   CDP-1,2-ditetradec-7-enoylglycerol + L-Serine → CMP + H+ + Phosphatidylserine (ditetradec-7-enoyl, n-C14:1)  (cytosol)
   Genes: pssA [ECSP_3532]

102. Phosphatidylserine decarboxylase (n-C14:1) (PSD141)
   H+ + Phosphatidylserine (ditetradec-7-enoyl, n-C14:1) → CO2 + Phosphatidylethanolamine (ditetradec-7-enoyl, n-C14:1)  (cytosol)
   Genes: psd [ECSP_5260]

103. Acyl-(acyl carrier protein):phosphate acyltransferase (C14:0) (ACPPAT140)
   H+ + Myristoyl-ACP (n-C14:0ACP) + Phosphate → Acyl carrier protein + Tetradecanoyl-phosphate (n-C14:0)  (cytosol)
   Genes: acpP [ECSP_1395] and plsX [ECSP_1391]

104. Acylphosphatase (C14:0) (APH140)
   H2O + Tetradecanoyl-phosphate (n-C14:0) → 2 H+ + Phosphate + Tetradecanoate (n-C14:0)  (cytosol)
   Genes: yccX [ECSP_1074]

105. 2-acyl-glycerophospho-ethanolamine acyltransferase (n-C14:0) (2AGPEAT140)
   2-Acyl-sn-glycero-3-phosphoethanolamine (n-C14:0) + ATP + Tetradecanoate (n-C14:0) → AMP + Phosphatidylethanolamine (ditetradecanoyl, n-C14:0) + Diphosphate  (cytosol)
   Genes: aas [ECSP_3789]

106. 2-acyl-glycerophospho-glycerol acyltransferase (n-C14:0) (2AGPGAT140)
   2-Acyl-sn-glycero-3-phosphoglycerol (n-C14:0) + ATP + Tetradecanoate (n-C14:0) → AMP + Phosphatidylglycerol (ditetradecanoyl, n-C14:0) + Diphosphate  (cytosol)
   Genes: aas [ECSP_3789]

107. Acyl-(acyl carrier protein):phosphate acyltransferase (C14:1) (ACPPAT141)
   H+ + Phosphate + Cis-tetradec-7-enoyl-[acyl-carrier protein] (n-C14:1) → Acyl carrier protein + Tetradecanoyl-phosphate (n-C14:1)  (cytosol)
   Genes: acpP [ECSP_1395] and plsX [ECSP_1391]

108. Acylphosphatase (C14:1) (APH141)
   H2O + Tetradecanoyl-phosphate (n-C14:1) → 2 H+ + Phosphate + Tetradecenoate (n-C14:1)  (cytosol)
   Genes: yccX [ECSP_1074]

109. 2-acyl-glycerophospho-ethanolamine acyltransferase (n-C14:1) (2AGPEAT141)
   2-Acyl-sn-glycero-3-phosphoethanolamine (n-C14:1) + ATP + Tetradecenoate (n-C14:1) → AMP + Phosphatidylethanolamine (ditetradec-7-enoyl, n-C14:1) + Diphosphate  (cytosol)
   Genes: aas [ECSP_3789]

110. 2-acyl-glycerophospho-glycerol acyltransferase (n-C14:1) (2AGPGAT141)
   2-Acyl-sn-glycero-3-phosphoglycerol (n-C14:1) + ATP + Tetradecenoate (n-C14:1) → AMP + Phosphatidylglycerol (ditetradec-7-enoyl, n-C14:1) + Diphosphate  (cytosol)
   Genes: aas [ECSP_3789]

111. Acyl-(acyl carrier protein):phosphate acyltransferase (C16:0) (ACPPAT160)
   H+ + Palmitoyl-ACP (n-C16:0ACP) + Phosphate → Acyl carrier protein + Hexadecanoyl-phosphate (n-C16:0)  (cytosol)
   Genes: acpP [ECSP_1395] and plsX [ECSP_1391]

112. Acylphosphatase (C16:0) (APH160)
   H2O + Hexadecanoyl-phosphate (n-C16:0) → 2 H+ + Hexadecanoate (n-C16:0) + Phosphate  (cytosol)
   Genes: yccX [ECSP_1074]

113. 2-acyl-glycerophospho-ethanolamine acyltransferase (n-C16:0) (2AGPEAT160), EC 2.3.1.40
   2-Acyl-sn-glycero-3-phosphoethanolamine (n-C16:0) + ATP + Hexadecanoate (n-C16:0) → AMP + Phosphatidylethanolamine (dihexadecanoyl, n-C16:0) + Diphosphate  (cytosol)
   Genes: aas [ECSP_3789]

114. 2-acyl-glycerophospho-glycerol acyltransferase (n-C16:0) (2AGPGAT160)
   2-Acyl-sn-glycero-3-phosphoglycerol (n-C16:0) + ATP + Hexadecanoate (n-C16:0) → AMP + Phosphatidylglycerol (dihexadecanoyl, n-C16:0) + Diphosphate  (cytosol)
   Genes: aas [ECSP_3789]

115. Acyl-(acyl carrier protein):phosphate acyltransferase (C16:1) (ACPPAT161)
   H+ + Cis-hexadec-9-enoyl-[acyl-carrier protein] (n-C16:1) + Phosphate → Acyl carrier protein + Hexadecanoyl-phosphate (n-C16:1)  (cytosol)
   Genes: acpP [ECSP_1395] and plsX [ECSP_1391]

116. Acylphosphatase (C16:1) (APH161)
   H2O + Hexadecanoyl-phosphate (n-C16:1) → 2 H+ + Hexadecenoate (n-C16:1) + Phosphate  (cytosol)
   Genes: yccX [ECSP_1074]

117. 2-acyl-glycerophospho-ethanolamine acyltransferase (n-C16:1) (2AGPEAT161)
   2-Acyl-sn-glycero-3-phosphoethanolamine (n-C16:1) + ATP + Hexadecenoate (n-C16:1) → AMP + Phosphatidylethanolamine (dihexadec-9enoyl, n-C16:1) + Diphosphate  (cytosol)
   Genes: aas [ECSP_3789]

118. 2-acyl-glycerophospho-glycerol acyltransferase (n-C16:1) (2AGPGAT161)
   2-Acyl-sn-glycero-3-phosphoglycerol (n-C16:1) + ATP + Hexadecenoate (n-C16:1) → AMP + Phosphatidylglycerol (dihexadec-9-enoyl, n-C16:1) + Diphosphate  (cytosol)
   Genes: aas [ECSP_3789]

119. Acyl-(acyl carrier protein):phosphate acyltransferase (C18:0) (ACPPAT180)
   H+ + Octadecanoyl-ACP (n-C18:0ACP) + Phosphate → Acyl carrier protein + Octadecanoyl-phosphate (n-C18:0)  (cytosol)
   Genes: acpP [ECSP_1395] and plsX [ECSP_1391]

120. Acylphosphatase (C18:0) (APH180)
   H2O + Octadecanoyl-phosphate (n-C18:0) → 2 H+ + Octadecanoate (n-C18:0) + Phosphate  (cytosol)
   Genes: yccX [ECSP_1074]

121. 2-acyl-glycerophospho-ethanolamine acyltransferase (n-C18:0) (2AGPEAT180), EC 2.3.1.40
   2-Acyl-sn-glycero-3-phosphoethanolamine (n-C18:0) + ATP + Octadecanoate (n-C18:0) → AMP + Phosphatidylethanolamine (dioctadecanoyl, n-C18:0) + Diphosphate  (cytosol)
   Genes: aas [ECSP_3789]

122. 2-acyl-glycerophospho-glycerol acyltransferase (n-C18:0) (2AGPGAT180)
   2-Acyl-sn-glycero-3-phosphoglycerol (n-C18:0) + ATP + Octadecanoate (n-C18:0) → AMP + Phosphatidylglycerol (dioctadecanoyl, n-C18:0) + Diphosphate  (cytosol)
   Genes: aas [ECSP_3789]

123. Acyl-(acyl carrier protein):phosphate acyltransferase (C18:1) (ACPPAT181)
   H+ + Cis-octadec-11-enoyl-[acyl-carrier protein] (n-C18:1) + Phosphate → Acyl carrier protein + Octadecanoyl-phosphate (n-C18:1)  (cytosol)
   Genes: acpP [ECSP_1395] and plsX [ECSP_1391]

124. Acylphosphatase (C18:1) (APH181)
   H2O + Octadecanoyl-phosphate (n-C18:1) → 2 H+ + Octadecenoate (n-C18:1) + Phosphate  (cytosol)
   Genes: yccX [ECSP_1074]